superpathway of polyamine biosynthesis II

Organisms with evidence: Lathyrus oleraceus, Pseudomonas aeruginosa, Avena sativa, Brassica juncea, Escherichia coli str. K-12 substr. MG1655, Solanum lycopersicum, Campylobacter jejuni subsp. jejuni 81116, Homo sapiens, Bacillus subtilis, Thermococcus kodakarensis KOD1, Arabidopsis thaliana, Saccharomyces cerevisiae, Agrobacterium tumefaciens, Datura stramonium, Capsicum annuum, Bacillus subtilis subsp. subtilis str. 168, Bos taurus
Source: MetaCyc
The source copy stores no step order; order and directions below are inferred from shared metabolites.

Identifier: POLYAMINSYN3-PWY
Synonyms: polyamn
Pathway class: Amide, Amidine, Amine, and Polyamine Biosynthesis
Sub-pathways: spermidine biosynthesis I; putrescine biosynthesis III; putrescine biosynthesis II
Expected taxonomic range: Eukaryota; Bacteria

Reaction steps:
1. L-arginine + H+ => agmatine + CO2 (EC 4.1.1.19; ARGDECARBOX-RXN)
   enzyme: arginine decarboxylase [Pisum sativum], encoded by ADC (Q43075)
   enzyme: arginine decarboxylase [Pseudomonas aeruginosa], encoded by speA (PA4839)
   enzyme: arginine decarboxylase [Avena sativa], encoded by SPE1 (P22220)
   enzyme: arginine decarboxylase [Brassica juncea], encoded by MADC3 (Q9M617), MADC2 (Q9M618)
   enzyme: arginine decarboxylase, gene not recorded; cofactors: pyridoxal 5'-phosphate
   enzyme: arginine decarboxylase, degradative [Escherichia coli], encoded by adiA (b4117); cofactors: pyridoxal 5'-phosphate; inhibited by spermidine (competitive), a guanido compound (competitive), L-ornithine (competitive), L-lysine (competitive), a ureido compound (competitive); located in cytosol
   enzyme: arginine decarboxylase [Solanum lycopersicum], encoded by ADC (P49726)
   enzyme: pyruvoyl-dependent arginine decarboxylase, gene not recorded (protein arginine decarboxylase proenzyme cleavage product α subunit + arginine decarboxylase proenzyme cleavage product β subunit)
   enzyme: arginine decarboxylase, biosynthetic [Escherichia coli], encoded by speA (b2938); cofactors: pyridoxal 5'-phosphate, Mg2+; inhibited by α-difluoromethylarginine, (E)-α-monofluoromethyldehydroarginine, spermidine, α-monofluoromethylarginine, α-ethynylagmatine, α-monofluoromethylagmatine, α-allenylagmatine, putrescine (competitive); located in periplasm (sensu Gram-negative Bacteria)
   enzyme: arginine decarboxylase [Campylobacter jejuni], encoded by speA (A5KI48); cofactors: pyridoxal 5'-phosphate
   enzyme: arginine decarboxylase [Homo sapiens], encoded by ADC (Q96A70)
   enzyme: arginine decarboxylase [Bacillus subtilis], encoded by speA; located in cytosol
   enzyme: arginine decarboxylase [Thermococcus kodakarensis], encoded by pdaD
2. H2O + agmatine => ammonium + N-carbamoylputrescine (EC 3.5.3.12; AGMATINE-DEIMINASE-RXN)
   enzyme: agmatine deaminase [Campylobacter jejuni], encoded by C8J_0892 (A0A1J6PEY0)
   enzyme: agmatine iminohydrolase [Arabidopsis thaliana], encoded by At5g08170
   enzyme: agmatine deiminase [Pseudomonas aeruginosa], encoded by aguA (PA0292); inhibited by p-chloromercuribenzoate, Hg2+, iodoacetamide
3. 2 H+ + N-carbamoylputrescine + H2O => putrescine + CO2 + ammonium (EC 3.5.1.53; N-CARBAMOYLPUTRESCINE-AMIDASE-RXN)
   enzyme: N-carbamoylputrescine amidohydrolase [Pseudomonas aeruginosa], encoded by aguB (Q9I6J8); inhibited by p-chloromercuribenzoate, iodoacetamide, Hg2+
   enzyme: N-carbamoylputrescine amidohydrolase [Campylobacter jejuni], encoded by C8J_0890 (A0A1J6PBK3)
   enzyme: N-carbamolyputrescine amidohydrolase [Arabidopsis thaliana], encoded by At2g27450
4. H2O + L-arginine <=> urea + L-ornithine (EC 3.5.3.1; ARGINASE-RXN)
   enzyme: arginase [Solanum lycopersicum], encoded by ARG2 (Q5UNS1), ARG1 (Q5UNS2)
   enzyme: arginase, gene not recorded; cofactors: Mn2+; inhibited by L-ornithine (competitive)
   enzyme: arginase [Saccharomyces cerevisiae], encoded by CAR1 (YPL111W); cofactors: Zn2+, Mn2+
   enzyme: arginase [Homo sapiens], encoded by ARG2 (P78540); cofactors: Mn2+; inhibited by L-citrulline (noncompetitive), L-norvaline (noncompetitive), L-valine (noncompetitive), L-isoleucine (noncompetitive), L-proline (noncompetitive), L-leucine (competitive), boric acid (noncompetitive); located in mitochondrion
   enzyme: arginase [Agrobacterium tumefaciens], encoded by arcA (Atu6018); activated by Mn2+ (allosteric), L-arginine; inhibited by L-ornithine (competitive), agmatine, putrescine
   enzyme: arginase [Homo sapiens], encoded by ARG1 (P05089); activated by L-ornithine (allosteric), Mn2+ (allosteric); inhibited by L-lysine (competitive), D-octopine (noncompetitive), L-canavanine (noncompetitive), L-arginino-succinate (noncompetitive), L-homoarginine (competitive); located in cytoplasm
   enzyme: arginase [Arabidopsis thaliana], encoded by arginase (At4g08900)
   enzyme: arginase [Bacillus subtilis], encoded by rocF
5. L-ornithine + H+ => putrescine + CO2 (EC 4.1.1.17; ORNDECARBOX-RXN)
   enzyme: ornithine decarboxylase [Homo sapiens], encoded by ODC1 (P11926); cofactors: pyridoxal 5'-phosphate
   enzyme: ornithine decarboxylase [Datura stramonium], encoded by ODC (P50134)
   enzyme: ornithine decarboxylase [Saccharomyces cerevisiae], encoded by SPE1 (YKL184W)
   enzyme: ornithine decarboxylase [Escherichia coli], encoded by speF (b0693); cofactors: pyridoxal 5'-phosphate; activated by ppGpp, GDP, pppGpp, GTP; located in cytosol
   enzyme: ornithine decarboxylase [Capsicum annuum], encoded by ODC (Q8S3N2)
   enzyme: ornithine decarboxylase [Solanum lycopersicum], encoded by odc (O22616)
   enzyme: ornithine decarboxylase, gene not recorded (protein ornithine decarboxylase subunit); inhibited by difluoromethylornithine (irreversible)
   enzyme: ornithine decarboxylase [Escherichia coli], encoded by speC (b2965); cofactors: pyridoxal 5'-phosphate; activated by GTP; inhibited by L-threonine 3-O-phosphate (noncompetitive), ppGpp, antizyme (noncompetitive), monofluoromethylputrescine, monofluoromethylornithine, putrescine (competitive), O-phospho-L-serine (noncompetitive), spermidine (competitive), O-phospho-L-tyrosine (noncompetitive); located in cytosol
   enzyme: ornithine decarboxylase [Pseudomonas aeruginosa], encoded by speC
6. S-adenosyl-L-methionine + H+ => S-adenosyl 3-(methylsulfanyl)propylamine + CO2 (EC 4.1.1.50; SAMDECARB-RXN)
   enzyme: adenosylmethionine decarboxylase [Bacillus subtilis], encoded by speH (BSU29010)
   enzyme: S-adenosylmethionine decarboxylase, gene not recorded (protein α cleavage product of SpeD + β cleavage product of SpeD); cofactors: pyruvate, Mg2+; activated by Fe3+, Al3+, Li+, Co2+, Fe2+, Ca2+, Mn2+; inhibited by 5'-(dimethylsulfonio)-5'-deoxyadenosine (competitive), Zn2+, 9-[6(RS)-8-diamino-5,6,7,8-tetradeoxy-β-D-ribo-octofuranosyl]-9H-purin-6-amine, cyanoborohydride, methylglyoxalbis(guanylhydrazone) (competitive), 9-[6(RS)-C-carboxamido-5,6,7-trideoxy-β-D-ribo-octofuranosyl]-9H-purin-6-amine, 9-[6(S),9-diamino-5,6,7,8,9-pentadeoxy-β-D-ribo-nonafuranosyl]-9H-purin-6-amine, 5'-[(3-aminopropyl)methylamino]-5'-deoxyadenosine, spermidine, 5'-[(3-aminopropyl)-amino]-5'-deoxyadenosine, borohydride, ethylglyoxalbis(guanylhydrazone) (competitive), 5'-(aminoiminomethyl)amino-5'-deoxyadenosine, S-adenosyl 3-(methylsulfanyl)propylamine (competitive), phenylhydrazine
   enzyme: S-adenosylmethionine decarboxylase, gene not recorded
   enzyme: S-adenosylmethionine decarboxylase, gene not recorded (protein S-adenosylmethionine decarboxylase, β chain + S-adenosylmethionine decarboxylase, α chain); activated by putrescine; inhibited by S-adenosyl 3-(methylsulfanyl)propylamine (competitive), methylglyoxalbis(guanylhydrazone), semicarbazide, brocresine
   enzyme: S-adenosylmethionine decarboxylase [Bacillus subtilis], encoded by speD
   enzyme: S-adenosylmethionine decarboxylase [Homo sapiens], encoded by AMD1
   enzyme: S-adenosylmethionine decarboxylase [Saccharomyces cerevisiae], encoded by SPE2
   enzyme: S-adenosylmethionine decarboxylase [Escherichia coli], encoded by speD
7. putrescine + S-adenosyl 3-(methylsulfanyl)propylamine <=> H+ + spermidine + S-methyl-5'-thioadenosine (EC 2.5.1.16; SPERMIDINESYN-RXN)
   enzyme: spermidine synthase [Homo sapiens], encoded by SRM (P19623)
   enzyme: spermidine synthase [Escherichia coli], encoded by speE (b0121); inhibited by spermidine, p-hydroxymercuribenzoate, S-adenosyl-1,8-diamino-3-thiooctane, N-ethylmaleimide, dicyclohexylamine; located in cytosol
   enzyme: spermidine synthase [Saccharomyces cerevisiae], encoded by SPE3 (YPR069C)
   enzyme: spermidine synthase, gene not recorded
   enzyme: spermidine synthase [Bacillus subtilis], encoded by speE
   follows step 5, 3
8. spermidine + S-adenosyl 3-(methylsulfanyl)propylamine => H+ + spermine + S-methyl-5'-thioadenosine (EC 2.5.1.22; SPERMINE-SYNTHASE-RXN)
   enzyme: spermine synthase [Homo sapiens], encoded by SMS (P52788)
   enzyme: spermine synthase, gene not recorded (protein spermine synthase subunit); inhibited by p-chloromercuribenzoate, N-ethylmaleimide, putrescine (competitive), spermine (competitive), S-methyl-5'-thioadenosine (competitive)
   enzyme: spermine synthase [Saccharomyces cerevisiae], encoded by SPE4 (YLR146C)
   enzyme: spermine synthase [Bos taurus], encoded by SMS
   follows step 6

Genes (33): ADC, speA, SPE1, MADC3, adiA, MADC2, pdaD, C8J_0892, At5g08170, aguA, aguB, C8J_0890, At2g27450, ARG2, CAR1, arcA, ARG1, arginase, rocF, ODC1, ODC, speF, odc, speC, speH, speD, AMD1, SPE2, SRM, speE, SPE3, SMS, SPE4
